Pathway: Nitrogen metabolism
Organism: Oryctolagus cuniculus (Rabbit)

Class: Nitrogen metabolism

Member: Arginase-1, gene ARG1, UniProt Q95KM0, EC 3.5.3.1
  L-arginine + H2O = urea + L-ornithine [RHEA:20569]
  Cofactors: Mn(2+)
  Location: Cytoplasm, cytosol. Cytoplasmic granule
  Function: Catalyzes the final step of the urea cycle by hydrolyzing L-arginine into urea, a nitrogenous waste product, and L-ornithine, a precursor to proline and polyamines; the urea cycle occurs primarily in the liver and, to a lesser extent, in the kidneys.
  Function: Functions in L-arginine homeostasis in nonhepatic tissues characterized by the competition between nitric oxide synthase (NOS) and arginase for the available intracellular substrate arginine. Arginine metabolism is a critical regulator of innate and adaptive immune responses. Involved in an antimicrobial effector pathway in polymorphonuclear granulocytes (PMN). Upon PMN cell death, is liberated from the phagolysosome and depletes arginine in the microenvironment leading to suppressed T cell and natural killer (NK) cell proliferation and cytokine secretion (By similarity). In group 2 innate lymphoid cells (ILC2s) promotes acute type 2 inflammation in the lung and is involved in optimal ILC2 proliferation but not survival (By similarity). In humans, the immunological role in the monocytic/macrophage/dendritic cell (DC) lineage is unsure (By similarity).
